Reaction class: C1a-C2a:*-*:C1d-C2c; C1d-C2c:O1a-*:C1a+C1a+C1y-C1a+C2a+C1y; C1x-C1y:*-O2x:C1y+C8y-C1y+C8y; C8x-C8y:*-C1x:C8x+C8x-C8x+C8y; C8x-C8y:*-C1y:C8x+C8y-C8y+C8y
KEGG reaction class RC03245 (atom-type changes at the reaction centre, the different atoms and the matched atoms)

Substrate-product pairs:
  beta-Paxitriol / Penitrem D

Reactions:
  beta-Paxitriol <=> Penitrem D (R10566)
